Organism: Secale cereale (Rye)

Member: Granule-bound starch synthase 1, UniProt P84765, EC 2.4.1.242
  an NDP-alpha-D-glucose + [(1->4)-alpha-D-glucosyl](n) = [(1->4)-alpha-D-glucosyl](n+1) + a ribonucleoside 5'-diphosphate + H(+) [RHEA:15873]
  Location: Plastid, chloroplast. Plastid, amyloplast

Pathway: starch biosynthesis (glycan biosynthesis) in Secale cereale (Rye).
